SAV1 (Homo sapiens): relations recorded in Comparative Toxicogenomics Database
Gene-to-gene relations here were derived automatically, often by joining two papers through a shared chemical. They need not mean that one gene acts on the other.

SAV1 has its expression controlled by PIK3CA [PMID 20453058].
SAV1 is affected by Arsenic Trioxide [PMID 20458559]; FR900359 [PMID 37730182]; Lactic Acid [PMID 30851411]; N(alpha)-methyl-L-tryptophan [PMID 31054353]; benzo[a]pyrene diol epoxide I [PMID 20018196, 26238291]; bisphenol A [PMID 25047013, 25181051, 29275510]; cadmium atom [PMID 35301059]; cisplatin [PMID 21858171]; cobalt dichloride [PMID 19376846]; cyclosporin A [PMID 20106945]; methylmercury chloride [PMID 28001369]; nickel atom [PMID 24768652, 25583101]; nickel dichloride [PMID 17312168]; paracetamol [PMID 22230336]; piroxicam [PMID 21858171]; sunitinib [PMID 31533062]; thimerosal [PMID 27188386]; torcetrapib [PMID 23228038]; urethane [PMID 28818685]; valproic acid [PMID 15901671, 28001369]; zoledronic acid [PMID 24714768].